Possible Homo sapiens genes, matched automatically to the figure's text: KDR, BCL2, AKT1, FLT4, FLT1, VEGFB, VEGFC, AKT2, AKT3, VEGFA, VEGFD, PGF

Caption: The proposed signal pathway with THSG and ADM in MCF-7 cells.Abbreviations: ADM, Adriamycin; THSG, 2,3,5,4′-Tetrahydroxystilbene-2-O-β-d-glucoside.
Paper: The synergistic effect of 2,3,5,4′-Tetrahydroxystilbene-2-O-β-d-glucoside combined with Adriamycin on MCF-7 breast cancer cells. Jianfen Shen, et al. Drug Des Devel Ther. 2018;12:4083-4094. PMC6278706, F6
Pathway figure: Proposed signal pathway with THSG and ADM in MCF-7 cells.Abbreviations: ADM, Adriamycin; THSG, 2,3,5,4′-Tetrahydroxystilbene-2-O-Beta-d-glucoside
